Jadomycin B biosynthetic gene cluster (DoBISCUIT) (part 1 of 3)

Organism: Streptomyces venezuelae; strain ISP5230 (=NBRC 13096)

Genes, in cluster order
- jadR3 (Jado_00005, U24659 48-1, -): TetR family transcriptional regulator(fragment) gamma-butyrolactone receptor(fragment). 4.1 transcriptional regulator
- jadW1 (Jado_00010, U24659 195-1124, +): putative gamma-butyrolactone biosynthesis enzyme putative regulatory protein. 4.6 biosynthesis of butyrolactone
  note: similar to BarX and AfsA
  PMID 12904539: Control of growth, secondary metabolism and sporulation in Streptomyces venezuelae ISP5230 by jadW(1), a member of the afsA family of gamma-butyrolactone regulatory genes. (Microbiology. , 2003) PMID 25116816: A gamma-butyrolactone-sensing activator/repressor, JadR3, controls a regulatory mini-network for jadomycin biosynthesis. (Mol Microbiol. , 2014) Curator's comment: [PMID: 12904539](2003) jadW1, jadW2, jadW3の分離。 JadW1はgamma-butyrolactone autoregulatorsを持つ放線菌で関連のある遺伝子産物にとても似ている。AfsA regulatory familyのタンパクに特徴的な繰り返し配列あり。 JadW1不活化mutantではN源を含んだ通気性液体培地での成長率低下、最小培地での形態変化。寒天培地での胞子形成にも影響。 各産生条件下で、jadomycin Bまたはchloramphenicol非産生。 mutantはjadW1を含むplasmidで補完され、胞子形成改善、抗生物質産生回復。 JadW1は抗生物質産生と胞子形成に影響する点ではAfsAに似ているが、JadW1破壊mutantが細胞外gamma-butyrolactoneによる補完に応答しない点はBarXに似ている。 AfsAは細胞代謝の共通中間体からA-factor(gamma-butyrolactone)を合成できる酵素だが、BarXはその生合成を触媒するのではなく調節するregulatory proteinであるとされている。 --- [PMID: 25116816](2014) 参照している配列はS. venezuelae ATCC 10712のFR845719であるが、実験にはS. venezuelae ISP5230を使用している。また、NRRCカタログによると、NBRC 13096 = ATCC 10712 = ISP 5230 であるが、FR845719由来UniProt entry F2RC04と当entry Q56152のAA配列は完全一致はしない(BLAST id96%)。 jadW123の上流に逆向きで隣接するjadR3についての報告。 JadR3はjadR1, jadR2, jadW1, jadR3の上流領域に結合し、 jadR1を活性化、jadR2, jadW123, jadR3を抑制する。 jadomycin生合成におけるgamma-butyrolactone生合成遺伝子と推定されたjadW1, jadW2, jadW3の役割を特定するため、各遺伝子のmutantを作成してjadomycin産生を調査した。 ΔjadW2とΔjadW123 mutantは完全にjadomycin産生が消失した。 ΔjadW3 mutantはjadomycin産生が30%まで減少した。 ΔjadW1による影響は少なかったため、JadW1 homologues(SVEN_4183, SVEN_5093
- jadW2 (Jado_00020, U24659 1139-2086, +): hypothetical protein. 5.4 hypothetical protein
  note: dehydrogenase; repressor
  PMID 12904539: Control of growth, secondary metabolism and sporulation in Streptomyces venezuelae ISP5230 by jadW(1), a member of the afsA family of gamma-butyrolactone regulatory genes. (Microbiology. , 2003) PMID 17653711: Engineering a regulatory region of jadomycin gene cluster to improve jadomycin B production in Streptomyces venezuelae. (Appl Microbiol Biotechnol. , 2007) PMID 25116816: A gamma-butyrolactone-sensing activator/repressor, JadR3, controls a regulatory mini-network for jadomycin biosynthesis. (Mol Microbiol. , 2014) Curator's comment: [PMID:12904539](2003) jadW1, jadW2, jadW3の分離をしている。 jadW2については特に検討していない。 --- [PMID:17653711](2007) jadW2のC末272bp, jadW3, jadR2, jadR1とjadJの上流にあるpromoter Pj を ermEp* promoterで置換すると、ストレス処理なしにjadomycin Bを産生、ストレスありwild株より収量増加。 introにjadW2破壊mutantsで表現型に影響したとの記述があるが由来が不明。正確な機能はわかっていないとも書いてある。 --- [PMID: 25116816](2014) 参照している配列はS. venezuelae ATCC 10712のFR845719であるが、実験にはS. venezuelae ISP5230を使用している。また、NRRCカタログによると、NBRC 13096 = ATCC 10712 = ISP 5230 であるが、FR845719由来UniProt entry F2RC05と当entry Q934T2のAA配列は完全一致はしない(BLAST id96%)。 jadW123の上流に逆向きで隣接するjadR3についての報告。 JadR3はjadR1, jadR2, jadW1, jadR3の上流領域に結合し、 jadR1を活性化、jadR2, jadW123, jadR3を抑制する。 jadomycin生合成におけるgamma-butyrolactone生合成遺伝子と推定されたjadW1, jadW2, jadW3の役割を特定するため、各遺伝子のmutantを作成してjadomycin産生を調査した。 ΔjadW2とΔjadW123 mutantは完全にjadomycin産生が消失した。 ΔjadW3 mutantはjadomycin産生が30%まで減少した。 ΔjadW1による影響は少なかったため、JadW1 homologues(SVEN_4183, SVEN_5093)も破壊したmutantを作成したところ、ΔjadW1/SVEN_5093でほぼ完全にjadomycin産生
- jadW3 (Jado_00030, U24659 2109-2873, +): putative C-6 ketoreductase. 3.3 modification reduction
  note: dehydrogenase/reductases; regulator for jadomycin B biosynthesis
  PMID 12904539: Control of growth, secondary metabolism and sporulation in Streptomyces venezuelae ISP5230 by jadW(1), a member of the afsA family of gamma-butyrolactone regulatory genes. (Microbiology. , 2003) PMID 17653711: Engineering a regulatory region of jadomycin gene cluster to improve jadomycin B production in Streptomyces venezuelae. (Appl Microbiol Biotechnol. , 2007) PMID 25116816: A gamma-butyrolactone-sensing activator/repressor, JadR3, controls a regulatory mini-network for jadomycin biosynthesis. (Mol Microbiol. , 2014) Curator's comment: [PMID:12904539](2003) jadW1, jadW2, jadW3の分離。 jadW3については特に検討していない。 --- [PMID:17653711](2007) jadW2のC末272bp, jadW3, jadR2, jadR1とjadJの上流にあるpromoter Pj を ermEp* promoterで置換すると、ストレス処理なしにjadomycin Bを産生、ストレスありwild株より収量増加。 JadW3についてのコメントなし。 --- [PMID: 25116816](2014) 参照している配列はS. venezuelae ATCC 10712のFR845719であるが、実験にはS. venezuelae ISP5230を使用している。また、NRRCカタログによると、NBRC 13096 = ATCC 10712 = ISP 5230 であるが、FR845719由来UniProt entry F2RC06と当entry Q934T1のAA配列は完全一致はしない(BLAST id96%)。 jadW123の上流に逆向きで隣接するjadR3についての報告。 JadR3はjadR1, jadR2, jadW1, jadR3の上流領域に結合し、 jadR1を活性化、jadR2, jadW123, jadR3を抑制する。 jadomycin生合成におけるgamma-butyrolactone生合成遺伝子と推定されたjadW1, jadW2, jadW3の役割を特定するため、各遺伝子のmutantを作成してjadomycin産生を調査した。 ΔjadW2とΔjadW123 mutantは完全にjadomycin産生が消失した。 ΔjadW3 mutantはjadomycin産生が30%まで減少した。 ΔjadW1による影響は少なかったため、JadW1 homologues(SVEN_4183, SVEN_5093)も破壊したmutantを作成したところ、ΔjadW1/SVEN_5093でほぼ完全にjadomycin産生が消失した。 よって、S. venezuelaeでのautoregulator生合成は複数のAfsA-l
- jadR2 (Jado_00040, U24659 3543-2953, -): TetR family transcriptional repressor. 4.1 transcriptional regulator
  note: pseudo gamma-butyrolactone receptor; repressor for jadomycin biosynthesis
  PMID 7592375: Regulation of jadomycin B production in Streptomyces venezuelae ISP5230: involvement of a repressor gene, jadR2. (J Bacteriol. , 1995) PMID 20562102: "Pseudo" gamma-butyrolactone receptors respond to antibiotic signals to coordinate antibiotic biosynthesis. (J Biol Chem. , 2010) PMID 23832247: JadR and jadR2 act synergistically to repress jadomycin biosynthesis. (Sci China Life Sci. , 2013) PMID 25116816: A gamma-butyrolactone-sensing activator/repressor, JadR3, controls a regulatory mini-network for jadomycin biosynthesis. (Mol Microbiol. , 2014) Curator's comment: [PMID:7592375](1995) jadR2の破壊や置換をすると、wildでjadomycin B産生に必要なストレス処理なしにjadomycin Bを産生できる。jadR2 破壊mutantsをストレス処理すると抗生物質過剰産生。 よって、jadomycin B 生合成遺伝子の発現はjadR2によってnegativeに調節される。 -- [PMID:20562102](2010) putative GBL receptor homologueであるJadR2のN末はregulatory domain、C末はDNA binding domin. JadR2はjadR1 promoterに結合する。 jadR2破壊mutantではストレス処理なしにjadJ, jadR1発現が見られ、jadR1発現が特に増加。 jadJはJadR1配下にあるので、JadR2はjadomycin産生のpositive regulatorをコードするjadR1のrepressorである。 同じ株で産生されるchloramphenicolとjadomycinの量は相対的。 JadR2はchloramphenicolとjadomycinを結合でき、相互作用はjadR1の抑制解除を導く。 gamma-butyrolactone(GBL)を結合しないGBL receptor homologuesを"pseudo" GBL receptorと命名。 pseudo GBL receptorsは抗生物質シグナルへの結合と応答により抗生物質生合成を調和させる新しい役割をする。 -- [PMID:23832247](2013) jadomycin biosynthetic gene clusterにある3つのcluster-situated regulators (CSRs)について、mutantsを作成し、転写解析をしている。 JadR*は、既に報告のあるJadR2によるjadR1転写抑制とJadR1によるjadR1転写抑制に相乗的効果を与えた。また、JadR2 と JadR*はお互いのpromoterへの直接結合により、相互
- jadR1 (Jado_00050, U24659 4113-4892, +): transcriptional regulator. 4.1 transcriptional regulator
- jadJ (Jado_00060, AF126429 6401-8155, +): putative acyl-CoA carboxylase alpha subunit. 2.1 modification addition of extender units; EC 6.4.1.-
  PMID 10784049: An acyl-coenzyme A carboxylase encoding gene associated with jadomycin biosynthesis in Streptomyces venezuelae ISP5230. (Microbiology. , 2000) Curator's comment: jadR1 and jadI の間にある584aaのORF = jadJ。 acyl-CoA carboxylasesの各componentと似ており、 N末はbiotin carboxylase (BC) component C末はbiotin carboxyl carrier protein (BCCP) component とalignmentが取れる。 jadJ破壊はjadomycin産生を激しく減らす。 成長や形態には影響しないのでFA合成に関与しない。 jadJは、抗生物質jadomycin Bを形成するためのpolyketide中間体生合成でmalonyl-CoAを供給する、と結論付け。 Related Reference ACC Q9X4K6 PmId PMID 10589718: Genetic and biochemical characterization of the alpha and beta components of a propionyl-CoA carboxylase complex of Streptomyces coelicolor A3(2). (Microbiology. , 1999) Curator's comment: Blast 11th, id87%, 0.0 Streptomyces coelicolor_accA2 Putative acyl-CoA carboxylase complex A subunit accA1, accA2のcloning, 配列決定している。 accA1のmutantはacetyl- or propionyl-CoA carboxylate活性にほとんど変化がみられなかったことから、complexesの形成に関与していないことが示唆された。しかしながら、accA1と非常に相同性が高いaccA2の欠損株を作れなったことから、in vivoでAccA1の代わりにAccA2が機能していた可能性も考えられた。 accA1, accA2, pccBをE.coliで発現させた結果、propionyl-CoA carboxylase beta-subunitがPccBであり、alpha-subunitがaccA1またはaccA2であることを確認(accA1+pccB, accA2+pccBどちらでも活性がみられた)。 accA2 mutantが作製できなかった点については、もしかすると他のcarboxyl transferasesにも関与しているかもしれないと考察している。 ACC Q9RGQ6 PmId PMID 10589718: Genetic and biochemical characterization of the alpha and beta components of a propionyl-CoA carboxylase complex of Streptomyces coelicolor A3(2). (Microbiology. , 1999) Curator's comment: Blast 12th
- jadI (Jado_00070, AF126429 8268-8597, +): putative cyclase. angucycline; 3.4 other modification
  note: JadI
  PMID 11520231: Production of aromatic minimal polyketides by the daunorubicin polyketide synthase genes reveals the incompatibility of the heterologous DpsY and JadI cyclases. (J Nat Prod. , 2001) Curator's comment: [PMIDなし]Functional Characterization of the jadI Gene As a Cyclase Forming Angucyclinones. J. Am. Chem. Soc., 1999; 121, 1786-1794 jad genes + jadI があるときのみangucyclinones(UWM6, rabelomycin)が形成された。 tcm genes + jadI ではできない。 -- [PMID: 11520231](2001) jadomycinと同様に9-keto還元されたpolyketideから合成されるDNRのcyclase DpsYとと比較検討。 tcmI のときと同様の結果。 -- どちらの論文でも提唱経路でJadI に割り当てられているのは、3rd+4th ring形成と、UWM6の4a-dehydrationだが、後の報告で4a-dehydrationはJadHが担うことがわかっている。 Related Reference ACC Q93LY5 PmId PMID 12654660: Engineering anthracycline biosynthesis toward angucyclines. (Antimicrob Agents Chemother. , 2003) Curator's comment: Blast 12th, id79%, 2e-44 Streptomyces sp. PGA64_pgaF Polyketide cyclase PgaF anthracyclineであるnogalamycinの早期生合成遺伝子を含んだgene cassetteへpgaFを追加すると、angucyclinone代謝産物(rabelomycinとその前駆体UWM6)をもたらす。 aclacinomycin生合成での珍しいpropionate starter unitを特定するaknE2 and aknFを使ったcassetteでも新規angucyclinone MM2002が形成されることから、PgaFは基質柔軟性がある。 この論文でのpgaF追加の結果と違ってangucyclineが作れなかったjadI での論文結果も考察しており、tcmJが含まれていることが影響しているのではないかと言っている。
- jadA (Jado_00080, AF126429 8594-9862, +): polyketide synthase beta-ketoacyl synthase subunit. type II PKS; 1.1 PKS
  note: JadA
  domain order (lower case is inactive): KS
  PMID 7881555: Cloning and characterization of polyketide synthase genes for jadomycin B biosynthesis in Streptomyces venezuelae ISP5230. (Microbiology. , 1994) PMID 9224566: Iterative type II polyketide synthases, cyclases and ketoreductases exhibit context-dependent behavior in the biosynthesis of linear and angular decapolyketides. (Chem Biol. , 1997) PMID 15817470: Functional analyses of oxygenases in jadomycin biosynthesis and identification of JadH as a bifunctional oxygenase/dehydrase. (J Biol Chem. , 2005) PMID 15776503: The oxidative ring cleavage in jadomycin biosynthesis: a multistep oxygenation cascade in a biosynthetic black box. (Chembiochem. , 2005) Curator's comment: [PMID:7881555](1994) ORF1(=jadAに相当)は配列解析からtype II PKSのketoacyl synthaseであると提唱されている。 -- [PMID: 9224566](1997) minimal PKS + KR + CYCをjadomycin, daunorubicin, tetracenomycinのgenesで構成し、そのplasmid発現株での産物を解析。 jadAもKS-alphaとして使用されている。 -- [PMID: 15817470](2005) jadA In-frame Deletion Mutant作成。このmutantはjadomycin B産生見られないが、UWM6 and 2,3-dehydro-UWM6からjadomycin A or Bへの変換可能。 -- [PMID: 15776503](2005) repressor gene jadR2を不活化してPKS後修飾genesが過剰発現されるようにしたS. venezuelae VS662で、ketosynthase gene jadAを不活化。この株はjadomycinsや関連物質を非産生。
- jadB (Jado_00090, AF126429 9859-11073, +): polyketide synthase chain length factor subunit. type II PKS; 1.1 PKS
  domain order (lower case is inactive): CLF
  PMID 7881555: Cloning and characterization of polyketide synthase genes for jadomycin B biosynthesis in Streptomyces venezuelae ISP5230. (Microbiology. , 1994) PMID 9224566: Iterative type II polyketide synthases, cyclases and ketoreductases exhibit context-dependent behavior in the biosynthesis of linear and angular decapolyketides. (Chem Biol. , 1997) Curator's comment: [PMID:7881555](1994) ORF2(=JadBに相当)は配列解析からtype II PKSのCLFであると提唱されている。 ORF2-ORF4領域を含んだplasmidの染色体DNAへの組み込みは、jadomycin B産生を激しく抑制したが、成長や胞子色素沈着には影響なし。 -- [PMID: 9224566](1997) minimal PKS + KR + CYCをjadomycin, daunorubicin, tetracenomycinのgenesで構成し、そのplasmid発現株での産物を解析。 jadBもKS-betaとして使用されている。
- jadC (Jado_00100, AF126429 11116-11385, +): polyketide synthase acyl carrier protein subunit. type II PKS; 1.1 PKS
  domain order (lower case is inactive): ACP
  PMID 7881555: Cloning and characterization of polyketide synthase genes for jadomycin B biosynthesis in Streptomyces venezuelae ISP5230. (Microbiology. , 1994) PMID 9224566: Iterative type II polyketide synthases, cyclases and ketoreductases exhibit context-dependent behavior in the biosynthesis of linear and angular decapolyketides. (Chem Biol. , 1997) Curator's comment: [PMID:7881555](1994) ORF3(=jadCに相当)は配列解析からtype II PKSのACPであると提唱されている。 ORF2-ORF4領域を含んだplasmidの染色体DNAへの組み込みは、jadomycin B産生を激しく抑制したが、成長や胞子色素沈着には影響なし。 -- [PMID: 9224566](1997) minimal PKS + KR + CYCをjadomycin, daunorubicin, tetracenomycinのgenesで構成し、そのplasmid発現株での産物を解析。 jadCもACPとして使用されている。
- jadE (Jado_00110, AF126429 11459-12253, +): polyketide C-9 ketoreductase. 3.3 modification reduction
  PMID 7881555: Cloning and characterization of polyketide synthase genes for jadomycin B biosynthesis in Streptomyces venezuelae ISP5230. (Microbiology. , 1994) PMID 9224566: Iterative type II polyketide synthases, cyclases and ketoreductases exhibit context-dependent behavior in the biosynthesis of linear and angular decapolyketides. (Chem Biol. , 1997) Curator's comment: [PMID:7881555](1994) ORF5(=jadEに相当)は配列解析からketoreductaseであると提唱されている。 ORF2-ORF4領域(ORF5も含まれる)を含んだplasmidの染色体DNAへの組み込みは、jadomycin B産生を激しく抑制したが、成長や胞子色素沈着には影響なし。 -- [PMID: 9224566](1997) minimal PKS + KR + CYCをjadomycin, daunorubicin, tetracenomycinのgenesで構成し、 そのplasmid発現株での産物を解析。 JadEはdecaketideだけでなく、octaketideも還元できる。
- jadD (Jado_00120, AF126429 12294-13226, +): cyclase/dehydratase. 1st ring; 3.4 other modification
  PMID 7881555: Cloning and characterization of polyketide synthase genes for jadomycin B biosynthesis in Streptomyces venezuelae ISP5230. (Microbiology. , 1994) PMID 9224566: Iterative type II polyketide synthases, cyclases and ketoreductases exhibit context-dependent behavior in the biosynthesis of linear and angular decapolyketides. (Chem Biol. , 1997) Curator's comment: [PMID:7881555](1994) ORF4(=jadDに相当)は配列解析からbifunctional cyclase/dehydraseであると提唱されている。 ORF2-ORF4領域を含んだplasmidの染色体DNAへの組み込みは、jadomycin B産生を激しく抑制したが、成長や胞子色素沈着には影響なし。 -- [PMID: 9224566](1997) minimal PKS + KR + CYCをjadomycin, daunorubicin, tetracenomycinのgenesで構成し、 そのplasmid発現株での産物を解析。 JadD, DpsFの両cyclasesは、C-9で還元されたdecaketidesの位置特異的なfirst-ring cyclase/dehydrasesであることが示された。
- jadF (Jado_00130, AY773079 13313-14851, +): 2,3-dehydratase. 3.4 other modification
  note: bifunctional monooxygenase-dehydratase
  PMID 15817470: Functional analyses of oxygenases in jadomycin biosynthesis and identification of JadH as a bifunctional oxygenase/dehydrase. (J Biol Chem. , 2005) PMID 15776503: The oxidative ring cleavage in jadomycin biosynthesis: a multistep oxygenation cascade in a biosynthetic black box. (Chembiochem. , 2005) PMID 17346045: Multi-oxygenase complexes of the gilvocarcin and jadomycin biosyntheses. (J Am Chem Soc. , 2007) PMID 22465094: Delineation of gilvocarcin, jadomycin, and landomycin pathways through combinatorial biosynthetic enzymology. (Curr Opin Chem Biol. , 2012) Curator's comment: [PMID: 15817470](2005) jadF不活化mutantは、3-OH基の残っているrabelomycinを蓄積することから、JadFは2,3-dehydrationを触媒する。 精製した酵素で活性調査しようと試みているが、うまくいっていない。jadGHと一緒である必要ありか。 JadHとの類似性から、同じくbifunctional oxygenase/dehydraseであるかもしれない。 --- [PMID: 15776503](2005) jadF,G,Hの各mutant産物の比較から、JadFは3-OH基の切断に関与する。 -- [PMID: 17346045](2007) JadFはGilOIVと互換性があることを相補で確認。 multi-oxygenase complexes Jad-F-G-H (on plasmid pJadFGH)は、UWM6 + isoleucineからjadomycin Aを合成できる。 JadF/H and GilOIV/OI は、Baeyer-Villiger oxidationを用いた酸化的な5,6-結合の切断を準備し、行うことが示唆されている。 そのためJadFは、2,3-dehydrataseに加えて5-hydroxylationを担うと提唱されている。 (gilvocarcin生合成において、5,6-結合の切断はGilOIIが関与することがわかっている[PMID: 22465094]) --- [PMID: 22465094](2012) 可溶型で発現できないGilOIVの代わりにJadFを使っている。 minimal PKS + JadF + acetyl-CoA/malonyl-CoA → prejadomycin よってGilOIV/JadFは2,3-dehydrataseに加えて、ACPに繋がれたangucyclineのhydrolysis and decarboxylationを触媒し、PKSとPKS後反応の架け橋をする重要な酵素である。
- jadG (Jado_00140, AY773079 14875-15552, +): dehydrorabelomycin C-5 hydroxylase/Baeyer-Villiger monooxygenase/decarboxylase. ring opening; 3.4 other modification
  note: anthrone monooxygenase
  PMID 15817470: Functional analyses of oxygenases in jadomycin biosynthesis and identification of JadH as a bifunctional oxygenase/dehydrase. (J Biol Chem. , 2005) PMID 15776503: The oxidative ring cleavage in jadomycin biosynthesis: a multistep oxygenation cascade in a biosynthetic black box. (Chembiochem. , 2005) PMID 22465094: Delineation of gilvocarcin, jadomycin, and landomycin pathways through combinatorial biosynthetic enzymology. (Curr Opin Chem Biol. , 2012) PMID 23177193: Identification of JadG as the B ring opening oxygenase catalyzing the oxidative C-C bond cleavage reaction in jadomycin biosynthesis. (Chem Biol. , 2012) PMID 23102024: Baeyer-Villiger C-C bond cleavage reaction in gilvocarcin and jadomycin biosynthesis. (J Am Chem Soc. , 2012) Curator's comment: [PMID: 15817470](2005) jadFGH発現でUWM6 or 2,3-dehydro-UWM6→jadomycin Aへの変換が可能。 -- [PMID: 15776503](2005) PMID: 15817470のref20. JadG破壊でjadomycinなし。wildには見られない3つの化合物あり。 rabelomycin、dehydrorabelomycin, L-digitoxosyl-dehydrorabelomycin -- [PMID: 22465094](2012) GilOII + GilM + GilMT + GilR + E.coil flavin reductase Freの組み合わせで prejadomycin(=2,3-dehydro-UWM6) → defucopregilvocarcin M へ変換。 このmixtureに含まれるoxygenaseはGilOII だけなので、GilOIIがC-C結合切断を担う。 GilOII の代わりにJadGを使うと、 prejadomycin(=2,3-dehydro-UWM6) → pregilvocarcin M へ変換。 よって、GilOII and JadGの機能的同等性が実証されたと述べている。 (この組み合わせで糖が付加されたpregilvocarcin M(34)まで変換されるのはちょっとおかしいので、defucopregilvocarcin M(32)の書き間違いかもしれない。) -- [PMID:23177193](2012) abstract jadomycin生合成におけるB環開環反応を担う酵素